Molybdopterin biosynthesis in Staphylococcus epidermidis (strain ATCC 12228 / FDA PCI 1200)

Class: Cofactor biosynthesis

Member: GTP 3',8-cyclase, gene moaA (SE_1841), UniProt Q8CNE6, EC 4.1.99.22
  GTP + AH2 + S-adenosyl-L-methionine = (8S)-3',8-cyclo-7,8-dihydroguanosine 5'-triphosphate + 5'-deoxyadenosine + L-methionine + A + H(+) [RHEA:49576]
  Cofactors: [4Fe-4S] cluster
  Function: Catalyzes the cyclization of GTP to (8S)-3',8-cyclo-7,8-dihydroguanosine 5'-triphosphate.
  Evidence for the pathway: by sequence model
Member: Molybdenum cofactor biosynthesis protein B, gene moaB (SE_1848), UniProt Q8CMK6
  Function: May be involved in the biosynthesis of molybdopterin.
Member: Cyclic pyranopterin monophosphate synthase, gene moaC (SE_1847), UniProt Q8CNE0, EC 4.6.1.17
  (8S)-3',8-cyclo-7,8-dihydroguanosine 5'-triphosphate = cyclic pyranopterin phosphate + diphosphate [RHEA:49580]
  Evidence for the pathway: by sequence model
Member: Molybdopterin synthase catalytic subunit, gene moaE (SE_1844), UniProt Q8CNE3, EC 2.8.1.12
  2 [molybdopterin-synthase sulfur-carrier protein]-C-terminal-Gly-aminoethanethioate + cyclic pyranopterin phosphate + H2O = molybdopterin + 2 [molybdopterin-synthase sulfur-carrier protein]-C-terminal Gly-Gly + 2 H(+) [RHEA:26333]
Member: Molybdopterin molybdenumtransferase, gene moeA (SE_1846), UniProt Q8CNE1, EC 2.10.1.1
  adenylyl-molybdopterin + molybdate = Mo-molybdopterin + AMP + H(+) [RHEA:35047]
  Cofactors: Mg(2+)
  Function: Catalyzes the insertion of molybdate into adenylated molybdopterin with the concomitant release of AMP.
